NAD in Faecalibacterium prausnitzii
Subsystem of OptFlux repository model iFap484, a genome-scale metabolic model of Faecalibacterium prausnitzii. It holds 8 reactions and 22 genes.

reaction | equation | compartment | EC | gene rule | PMID
NACtex1: Nicotinic acid transport via diffusion (extracellular to periplasm) | Nicotinate_C6H5NO2 [cytosol] <-> Nicotinate_C6H5NO2 [extraorganism] | several | - | FAEPRAA2165_02602 | -
TRDR: thioredoxin reductase (NADPH) | H+ + NADPH_C21H30N7O17P3 + Oxidized thioredoxin_X -> NADP+_C21H28N7O17P3 + Reduced thioredoxin_XH2 | cytosol | 1.8.1.9 | FAEPRAA2165_02756 | -
RHEA_24387: NAD synthase (Ammonium) | ATP_C10H16N5O13P3 + H2O_H2O + L-Glutamine_C5H10N2O3 + Deamino-NAD+_C21H26N6O15P2 -> H+ + NAD+_C21H27N7O14P2 + Diphosphate_H4O7P2 + AMP_C10H14N5O7P + L-Glutamate_C5H9NO4 | cytosol | 6.3.5.1 | FAEPRAA2165_00961 | -
NNATr: nicotinate-nucleotide adenylyltransferase | ATP_C10H16N5O13P3 + H+ + Nicotinate D-ribonucleotide_C11H14NO9P <-> Diphosphate_H4O7P2 + Deamino-NAD+_C21H26N6O15P2 | cytosol | 2.7.7.18 | FAEPRAA2165_01675 | -
PPK2r: polyphosphate kinase | ATP_C10H16N5O13P3 + Diphosphate_H4O7P2 <-> ADP_C10H15N5O10P2 + Inorganic triphosphate_O10P3 | cytosol | 2.7.4.1 | FAEPRAA2165_02395 | -
ATPS4rpp: ATP synthase (four protons for one ATP) (periplasm) | ADP_C10H15N5O10P2 [cytosol] + Phosphate_H3O4P [cytosol] + 4 H+ [extraorganism] <-> ATP_C10H16N5O13P3 [cytosol] + 3 H+ [cytosol] + H2O_H2O [cytosol] | several | 3.6.3.14 | FAEPRAA2165_00703 and FAEPRAA2165_00704 and FAEPRAA2165_00707 and FAEPRAA2165_00708 and FAEPRAA2165_00709 and FAEPRAA2165_00710 and FAEPRAA2165_00711 and FAEPRAA2165_01798 and FAEPRAA2165_01799 and FAEPRAA2165_01800 and FAEPRAA2165_01801 and FAEPRAA2165_01802 and FAEPRAA2165_01803 and FAEPRAA2165_01804 and FAEPRAA2165_00705 and FAEPRAA2165_00706 | - Closed in the default model.
NAMNPP: nicotinic acid mononucleotide pyrophosphorylase | ATP_C10H16N5O13P3 + H2O_H2O + 5-Phospho-alpha-D-ribose 1-diphosphate_C5H13O14P3 + Nicotinate_C6H5NO2 -> ADP_C10H15N5O10P2 + Phosphate_H3O4P + Diphosphate_H4O7P2 + Nicotinate D-ribonucleotide_C11H14NO9P | cytosol | 2.4.2.11 | FAEPRAA2165_01635 | -
PPKr: polyphosphate kinase | ATP_C10H16N5O13P3 + Phosphate_H3O4P <-> ADP_C10H15N5O10P2 + Diphosphate_H4O7P2 | cytosol | 2.7.4.1 | FAEPRAA2165_02395 | -